Relations of Homo sapiens FARP1 in Comparative Toxicogenomics Database, through Pathway Commons
This database curates links between chemicals and genes. Its gene-to-gene pairs are inferred by rule, often only because both genes are linked to the same chemical, so the cited papers may not show a direct effect.

FARP1 has its expression controlled by ESR2 [PMID 16849584]; FGF2 [PMID 37664457]; NOG [PMID 27188386].
FARP1 has its state changed by AQP7 [PMID 11972053, 32406909]; AQP9 [PMID 11972053, 19341753, 32406909]; AS3MT [PMID 28537708, 32406909]; CTSL [PMID 23968587, 32406909]; CXCL8 [PMID 25435355, 28238931]; GSTO1 [PMID 16930657, 32406909]; HSPA1A [PMID 25435355, 31730894]; PNP [PMID 12928150, 19248796, 32406909]; SLCO1B1 [PMID 16479312, 32406909].
FARP1 is affected by 17beta-estradiol [PMID 16849584]; 4,4'-sulfonyldiphenol [PMID 31601247]; Aflatoxin B2 alpha [PMID 30157460]; CGP 52608 [PMID 28238834]; Copper [PMID 20971185]; FR900359 [PMID 37730182]; N(alpha)-methyl-L-tryptophan [PMID 31054353]; Selenium [PMID 19244175]; afimoxifene [PMID 16849584]; aflatoxin B1 [PMID 27153756, 30157460]; amosite asbestos [PMID 29626692]; aristolochic acid A [PMID 33212167]; arsenite(3-) [PMID 32406909]; benzo[a]pyrene [PMID 19770486, 20106945, 21632981, 25435355, 26238291, 27901495]; benzo[e]pyrene [PMID 30157460]; bisphenol A [PMID 22576693, 25181051, 26063408, 28505145, 30903817, 31601247 and 1 more]; butanal [PMID 26079696]; cadmium dichloride [PMID 26472689]; caffeine [PMID 35688186]; cobalt dichloride [PMID 19320972]; copper(II) sulfate [PMID 19549813]; coumarin [PMID 35688186]; crocidolite asbestos [PMID 29626692]; cyclosporin A [PMID 25562108, 27989131]; dicrotophos [PMID 28302478].
FARP1 is affected by disodium selenite [PMID 18175754]; dorsomorphin [PMID 27188386]; doxorubicin [PMID 29803840]; entinostat [PMID 26272509, 27188386]; fonofos [PMID 22847954]; fulvestrant [PMID 16849584, 31601247]; genistein [PMID 20884965]; hexamethylene diisocyanate [PMID 25445006]; ivermectin [PMID 32959892]; menadione [PMID 20044591]; methapyrilene [PMID 30157460]; methyl methanesulfonate [PMID 23649840]; methylmercury chloride [PMID 23103053, 28001369]; nickel atom [PMID 25583101]; nickel sulfate [PMID 16780908]; paracetamol [PMID 21420995, 29067470, 33387578]; parathion [PMID 22847954]; quercetin [PMID 21632981, 35688186]; sodium arsenite [PMID 28589171, 29361514, 34032870]; sulforaphane [PMID 31838189]; terbufos [PMID 22847954]; tert-butyl hydroperoxide [PMID 15336504]; trichostatin A [PMID 24935251]; valproic acid [PMID 23179753, 24383497, 25979313, 26272509, 27188386, 29154799].
FARP1 is in a complex with G3BP1; RORA.